Pathway figure: Simplified Model Depicting the Induction of Ethylene Biosynthesis and the Downstream Ethylene Sensing/Signaling Pathway.Ethylene biosynthesis is induced in response to a variety of endogenous and environmental cues
Paper: Reentry of the Ethylene MPK6 Module. Joseph R. Ecker. Plant Cell. 2004 Dec;16(12):3169-3173. PMC535865, Figure 2
Text mining of the figure suggests these Homo sapiens genes: KLK15, ACSL5, EBF1, EBF2, MAPK9, MAPK10, ACACB, ACACA, MAP2K5, SLC31A1, MAP2K7, MAP2K4, MAP2K6, MAPK1, MAPK3, MAPK8, MAPK14, MAPK12, MAPK11, MAP2K3, MAPK13

Caption: A Simplified Model Depicting the Induction of Ethylene Biosynthesis and the Downstream Ethylene Sensing/Signaling Pathway.Ethylene biosynthesis is induced in response to a variety of endogenous and environmental cues. One of the early responses after the sensing of these cues is the induction of ethylene, which is achieved via upregulation of ACS activity, the rate-limiting enzyme that catalyzes the first committed step of ethylene biosynthesis. Members in the two major subgroups of the ACS family, represented by ACS5 and ACS6, are regulated by different kinase pathways. Phosphorylation stabilizes ACS6 (and possibly ACS5), and interaction of ACS5 with ETO1 (and perhaps other unknown components) targets ACS5 for degradation by the proteasome. Fine-tuning of ethylene induction is achieved by tissue-specific expression, gene activation, and the formation of heterodimers between different ACS members. ACC oxidase (ACO) activity can also affect levels of ethylene induction. Ethylene gas is perceived by a family of ER-associated receptors (ETR1, ETR2, ERS1, ERS2, and EIN4). CTR1, a negative regulator of downstream responses, is proposed to be activated by the unoccupied receptors via physical interaction and is inhibited upon binding of ethylene by the receptor. CTR1 may function through unidentified MAPKK(s) and MAPK(s). Downstream components in the ethylene pathway include several positive regulators (EIN2, EIN5, EIN6, and EIN3). In the absence of ethylene, EIN3 protein is targeted for degradation by an SCF complex containing one of the two F-box proteins, EBF1 and EBF2. In the presence of ethylene, EIN3 accumulates in the nucleus and activates gene expression, which eventually leads to ethylene-induced responses. Liu and Zhang present strong evidence that lands the MPK6 MAPK module in the pathway regulating ACS6 activity—upstream of ethylene biosynthesis in response to stress.
